A drug

Properties
Formula: C6455H9955N1721O2039S47
Exact mass: 145708.5068
Mol weight: 145798.56
Type: Peptide Monoclonal antibody
Sequence: (Heavy chain) EVQLVESGGG LVQPGGSLRL SCAASGFTFS NFWMTWVRQA PGKGLEWVAN MNQDGSEKYY VDSVKGRFTI SRDNAKSSLY LQMNSLRAED TAVYYCARDR EYCISTSCYD DFDYWGQGTL TVSSASTKG PSVFPLAPCS RSTSESTAAL GCLVKDYFPE PVTVSWNSGA LTSGVHTFPA LQSSGLYSL SSVVTVPSSS LGTKTYTCNV DHKPSNTKVD KRVESKYGPP CPPCPAPPVA GPSVFLFPPK PKDTLMISRT PEVTCVVVDV SQEDPEVQFN WYVDGVEVHN AKTKPREEQF NSTYRVVSVL TVLHQDWLNG KEYKCKVSNK GLPSSIEKTI SKAKGQPREP QVYTLPPSQE EMTKNQVSLT CLVKGFYPSD IAVEWESNGQ PENNYKTTPP VLDSDGSFFL YSRLTVDKSR WQEGNVFSCS VMHEALHNHY TQKSLSLSLG K (heavy chain) EVQLVESGGG LVQPGRSLRL SCAASGFTFD DYSMHWVRQA PGKGLEWVSG ISWNSGSKGY ADSVKGRFTI SRDNAKNSLY LQMNSLRAED TALYYCAKYG SGYGKFYHYG LDVWGQGTTV TVSSASTKGP SVFPLAPCSR STSESTAALG CLVKDYFPEP VTVSWNSGAL TSGVHTFPAV LQSSGLYSLS SVVTVPSSSL GTKTYTCNVD HKPSNTKVDK RVESKYGPPC PPCPAPPVAG PSVFLFPPKP KDTLMISRTP EVTCVVVDVS QEDPEVQFNW YVDGVEVHNA KTKPREEQFN STYRVVSVLT VLHQDWLNGK EYKCKVSNKG LPSSIEKTIS KAKGQPREPQ VYTLPPSQEE MTKNQVSLTC LVKGFYPSDI AVEWESNGQP ENNYKTTPPV LDSDGSFFLY SRLTVDKSRW QEGNVFSCSV MHEALHNRFT QKSLSLSPGK (Light chain) DIQMTQSPSS LSASVGDRVT ITCRASQSIS SYLNWYQQKP GKAPKLLIYA ASSLQSGVPS RFSGSGSGTD FTLTISSLQP EDFATYYCQQ SYSTPPITFG QGTRLEIKRT VAAPSVFIFP PSDEQLKSGT ASVVCLLNNF YPREAKVQWK VDNALQSGNS QESVTEQDSK DSTYSLSSTL TLSKADYEKH KVYACEVTHQ GLSSPVTKSF NRGEC (Disulfide bridge: H22-H96, H103-H108, H139-L215, H152-H208, H231-h230, H234-h233, H265-H325, H371-H429, h22-h96, h138-L'215, h151-h207, h264-h324, h370-h428, L23-L88, L135-H195, L723-L'88, L'135-L'195)

Efficacy
Anti-TNFRSF17 antibody

Diseases
Multiple myeloma

Targets
TNFRSF17 (BCMA, CD269)

Pathways of the targets
Cytokine-cytokine receptor interaction (hsa04060)
Intestinal immune network for IgA production (hsa04672)

Name of this drug: Linvoseltamab (USAN)
KEGG drug D12222
Also called: Linvoseltamab (genetical recombination) (JAN); Linvoseltamab-gcpt; Lynozyfic (TN)

Classification
Anatomical Therapeutic Chemical (ATC) classification > L ANTINEOPLASTIC AND IMMUNOMODULATING AGENTS > L01 ANTINEOPLASTIC AGENTS > L01F MONOCLONAL ANTIBODIES AND ANTIBODY DRUG CONJUGATES > L01FX Other monoclonal antibodies and antibody drug conjugates > L01FX37 Linvoseltamab
USP drug classification > Antineoplastics > Monoclonal Antibody/Antibody-Drug Conjugate > Anti-CD3/BCMA Antibodies > Linvoseltamab
Target-based classification of drugs > Signaling molecules and receptors > Cytokine receptors > Tumor necrosis factor receptors > TNFRSF17 (BCMA, CD269)
New drug approvals in the USA [br08319.html] > New molecular entities and new therapeutic biological products
New drug approvals in Europe [br08329.html] > European public assessment reports (EPAR) authorised medicine
New drug approvals in the USA, Europe and Japan [br08328.html] > Approval dates by FDA, EMA and PMDA

Comment
Treatment of plasma cell disorders
ATC code: L01FX37

Cross-references
CAS: 2408319-25-3
PubChem: 497620635
